Reaction: 1,2-Diacyl-sn-glycerol(16:1(9Z)/18:3(6Z,9Z,12Z)) (MNXM1091527) + H2O (WATER) = 1-acylglycerol (16:1(9Z)) (MNXM1093333) + (6Z,9Z,12Z)-octadecatrienoate (MNXM3995)
Not balanced or not checked.
Compounds:
- 1,2-Diacyl-sn-glycerol(16:1(9Z)/18:3(6Z,9Z,12Z)) (MNXM1091527; biggM:12dgr1619Z183n6)
- H2O (WATER; mnx:WATER), H2O, charge 0, SMILES [H]O[H]
- 1-acylglycerol (16:1(9Z)) (MNXM1093333; biggM:mag1619Z)
- (6Z,9Z,12Z)-octadecatrienoate (MNXM3995; chebi:32391), C18H29O2, charge -1, SMILES CCCCC/C=C\C/C=C\C/C=C\CCCCC(=O)[O-]

The same reaction in each source database:
- BiGG: H+ + Gamma-linolenic acid + 1-acylglycerol (16:1(9Z)) = H2O H2O + 1,2-Diacyl-sn-glycerol(16:1(9Z)/18:3(6Z,9Z,12Z))

Names: Diacylglycerol acylhydrolase (16:1(9Z)/18:3(6Z,9Z,12Z))

Source identifiers: BiGG DAGAH_HDE_GLNA_c
MetaNetX MNXR155503
